Curated chemical-gene interactions, Comparative Toxicogenomics Database
Organism: Rattus norvegicus

The compound results in increased expression of protein:
- Atg14, Atg16l1, Atg5, Atg7, Becn1, Canx, Hspa9, Mfn2, Vdac1 (PMID 34308505)

The compound results in increased lipidation of protein:
- Map1lc3b (PMID 34308505)

Interactions in context:
- MFN2 protein promotes the reaction [the compound results in increased expression of ATG5 protein] (PMID 34308505)
- Ruthenium Red inhibits the reaction [the compound results in increased expression of ATG5 protein] (PMID 34308505)
- MFN2 protein promotes the reaction [the compound results in increased expression of ATG7 protein] (PMID 34308505)
- Ruthenium Red inhibits the reaction [the compound results in increased expression of ATG7 protein] (PMID 34308505)
- the compound promotes the reaction [VDAC1 protein binds to HSPA9 protein] (PMID 34308505)
- HSPA9 protein affects the susceptibility to the compound (PMID 34308505)
- [HSPA9 protein affects the susceptibility to the compound] promotes the reaction [VDAC1 protein binds to ITPR protein] (PMID 34308505)
- MFN2 protein promotes the reaction [the compound promotes the reaction [VDAC1 protein binds to HSPA9 protein]] (PMID 34308505)
- MFN2 protein promotes the reaction [the compound results in increased lipidation of MAP1LC3B protein] (PMID 34308505)
- Ruthenium Red inhibits the reaction [the compound results in increased lipidation of MAP1LC3B protein] (PMID 34308505)

Effects on cell and tissue processes:
- the compound results in increased autophagosome-lysosome fusion, in PC12 Cells (PMID 34308505)
- the compound results in increased autophagosome-lysosome fusion, in Cerebral Cortex, Neurons, Cells, Cultured (PMID 34308505)
- HSPA9 protein promotes the reaction [the compound results in increased autophagosome-lysosome fusion], in PC12 Cells (PMID 34308505)
- HSPA9 protein promotes the reaction [the compound results in increased autophagosome-lysosome fusion], in Cerebral Cortex, Neurons, Cells, Cultured (PMID 34308505)
- MFN2 protein promotes the reaction [the compound results in increased autophagosome-lysosome fusion], in PC12 Cells (PMID 34308505)
- MFN2 protein promotes the reaction [the compound results in increased autophagosome-lysosome fusion], in Cerebral Cortex, Neurons, Cells, Cultured (PMID 34308505)
- the compound results in decreased mitochondrial calcium ion homeostasis, in PC12 Cells (PMID 34308505)
- the compound results in decreased mitochondrial calcium ion homeostasis, in Cerebral Cortex, Neurons, Cells, Cultured (PMID 34308505)
- the compound results in increased mitochondrion-endoplasmic reticulum membrane tethering, in PC12 Cells (PMID 34308505)
- the compound results in increased mitochondrion-endoplasmic reticulum membrane tethering, in Cerebral Cortex, Neurons, Cells, Cultured (PMID 34308505)
- MFN2 protein promotes the reaction [the compound results in increased negative regulation of endoplasmic reticulum calcium ion concentration], in PC12 Cells (PMID 34308505)
- the compound results in increased positive regulation of autophagosome assembly, in PC12 Cells (PMID 34308505)
- the compound results in increased positive regulation of autophagosome assembly, in Cerebral Cortex, Neurons, Cells, Cultured (PMID 34308505)
- HSPA9 protein promotes the reaction [the compound results in increased positive regulation of autophagosome assembly], in PC12 Cells (PMID 34308505)
- HSPA9 protein promotes the reaction [the compound results in increased positive regulation of autophagosome assembly], in Cerebral Cortex, Neurons, Cells, Cultured (PMID 34308505)
- MFN2 protein promotes the reaction [the compound results in increased positive regulation of autophagosome assembly], in PC12 Cells (PMID 34308505)
- MFN2 protein promotes the reaction [the compound results in increased positive regulation of autophagosome assembly], in Cerebral Cortex, Neurons, Cells, Cultured (PMID 34308505)
- Ruthenium Red inhibits the reaction [the compound results in increased positive regulation of autophagy], in PC12 Cells (PMID 34308505)
- Ruthenium Red inhibits the reaction [the compound results in increased positive regulation of autophagy], in Cerebral Cortex, Neurons, Cells, Cultured (PMID 34308505)
- the compound results in increased positive regulation of calcium import into the mitochondrion, in PC12 Cells (PMID 34308505)
- the compound results in increased positive regulation of calcium import into the mitochondrion, in Cerebral Cortex, Neurons, Cells, Cultured (PMID 34308505)
- HSPA9 protein promotes the reaction [the compound results in increased positive regulation of calcium import into the mitochondrion], in PC12 Cells (PMID 34308505)
- HSPA9 protein promotes the reaction [the compound results in increased positive regulation of calcium import into the mitochondrion], in Cerebral Cortex, Neurons, Cells, Cultured (PMID 34308505)
- MFN2 protein promotes the reaction [the compound results in increased positive regulation of calcium import into the mitochondrion], in PC12 Cells (PMID 34308505)
- MFN2 protein promotes the reaction [the compound results in increased positive regulation of calcium import into the mitochondrion], in Cerebral Cortex, Neurons, Cells, Cultured (PMID 34308505)
- Ruthenium Red inhibits the reaction [the compound results in increased positive regulation of calcium import into the mitochondrion], in PC12 Cells (PMID 34308505)
- Ruthenium Red inhibits the reaction [the compound results in increased positive regulation of calcium import into the mitochondrion], in Cerebral Cortex, Neurons, Cells, Cultured (PMID 34308505)
- the compound results in increased positive regulation of cytosolic calcium ion concentration, in PC12 Cells (PMID 34308505)
- the compound results in increased positive regulation of cytosolic calcium ion concentration, in Cerebral Cortex, Neurons, Cells, Cultured (PMID 34308505)
- HSPA9 protein promotes the reaction [the compound results in increased positive regulation of cytosolic calcium ion concentration], in PC12 Cells (PMID 34308505)
- HSPA9 protein promotes the reaction [the compound results in increased positive regulation of cytosolic calcium ion concentration], in Cerebral Cortex, Neurons, Cells, Cultured (PMID 34308505)
- MFN2 protein promotes the reaction [the compound results in increased positive regulation of cytosolic calcium ion concentration], in PC12 Cells (PMID 34308505)
- MFN2 protein promotes the reaction [the compound results in increased positive regulation of cytosolic calcium ion concentration], in Cerebral Cortex, Neurons, Cells, Cultured (PMID 34308505)
- Ruthenium Red inhibits the reaction [the compound results in increased positive regulation of cytosolic calcium ion concentration], in PC12 Cells (PMID 34308505)
- Ruthenium Red inhibits the reaction [the compound results in increased positive regulation of cytosolic calcium ion concentration], in Cerebral Cortex, Neurons, Cells, Cultured (PMID 34308505)

Compound: Cadmium Compounds (MeSH D019187)
